RPL26L1 (ribosomal protein L26-like 1)
Signalling relations curated in SPIKE. Organism: Homo sapiens.

- Member of: Ribosomal proteins (family); 60S ribosomal complex (complex)